# neamine:2-oxoglutarate aminotransferase
KEGG reaction R08897

Equation
Neamine + 2-Oxoglutarate <=> 6'-Dehydro-6'-oxoparomamine + L-Glutamate

Compounds
  L-Glutamate (C00025, C5H9NO4)
  2-Oxoglutarate (C00026, C5H6O5)
  Neamine (C01441, C12H26N4O6)
  6'-Dehydro-6'-oxoparomamine (C17583, C12H23N3O7)

Substrate-product pairs
  L-Glutamate / 2-Oxoglutarate (RC00006)
  Neamine / 6'-Dehydro-6'-oxoparomamine (RC02401)

Pathways
  Neomycin, kanamycin and gentamicin biosynthesis (map00524)
  Biosynthesis of secondary metabolites (map01110)

Enzymes
  neamine transaminase (EC 2.6.1.93)

Orthologs
  neamine transaminase (btrB, K13553)
  neamine transaminase / neomycin C transaminase (neoN, K20567)
  neamine transaminase / 2'-deamino-2'-hydroxyneamine transaminase (kacL, K20568)

Cross-references
  RHEA: 34042
